MNXR178876: TRANS-RXNAVI-26524.ce.brachyexp.CPD-6001_CPD-6001

Reaction: PMF (MNXM01) [side 1] + beta-L-ribose (MNXM736176) [side 1] = PMF (MNXM01) [side 2] + beta-L-ribose (MNXM736176) [side 2]
Mass and charge balanced. Transport between compartments.

The same reaction in each source database:
- ModelSEED rxn29590 (TRANS-RXNAVI-26524.ce.brachyexp.CPD-6001_CPD-6001): H+ [outside] + L-ribose [outside] = H+ [inside] + L-ribose [inside]
